MNXR95475: Production of adipoyl carnitine

Reaction: hexanedioyl-CoA + (R)-carnitine + H(+) = O-adipoylcarnitine + CoA
Mass and charge balanced.
Compounds:
- hexanedioyl-CoA (MNXM1104115; chebi:76327), C27H39N7O19P3S, charge -5, SMILES CC(C)(COP(=O)([O-])OP(=O)([O-])OC[C@H]1O[C@@H](N2C=NC3=C2N=CN=C3N)[C@H](O)[C@@H]1OP(=O)([O-])[O-])[C@@H](O)C(=O)NCCC(=O)NCCSC(=O)CCCCC(=O)[O-]
- (R)-carnitine (MNXM1105737; chebi:16347), C7H15NO3, charge 0, SMILES C[N+](C)(C)C[C@H](O)CC(=O)[O-]
- H(+) (MNXM1; mnx:PROTON), H, charge 1, SMILES [H+]
- O-adipoylcarnitine (MNXM1363585; chebi:68568), C13H23NO6, charge 0, SMILES C[N+](C)(C)CC(CC(=O)[O-])OC(=O)CCCCC(=O)O
- CoA (MNXM727276; chebi:57287), C21H32N7O16P3S, charge -4, SMILES CC(C)(COP(=O)([O-])OP(=O)([O-])OC[C@H]1O[C@@H](N2C=NC3=C2N=CN=C3N)[C@H](O)[C@@H]1OP(=O)([O-])[O-])[C@@H](O)C(=O)NCCC(=O)NCCS

The same reaction in each source database:
- BiGG ADPCOACROT (Production of adipoyl carnitine): Coenzyme A + Adipoyl carnitine; 5-Carboxypentanoyl carnitine = L-Carnitine + Adipoyl-CoA; 5-Carboxypentanoyl-CoA
- BiGG C6DCc (Production of adipoylcarnitine): Coenzyme A + Adipoyl carnitine; 5-Carboxypentanoyl carnitine = L-Carnitine + Adipoyl-CoA; 5-Carboxypentanoyl-CoA
